(+)-Germacrene A (cpd14862) in ModelSEED biochemistry

formula C15H24, charge 0, mass 204.0; SMILES C=C(C)[C@H]1C/C=C(\C)CC/C=C(\C)CC1; InChIKey XMRKUJJDDKYUHV-DFSVIBJJSA-N

Synonyms: (+)-(R)-Germacrene A; (+)-(R)-gemacrene A; (+)-(R)-germacrene A; (1E,4E)-germacra-1(10),4,11(12)-triene; (1E,5E,8R)-8-isopropenyl-1,5-dimethylcyclodeca-1,5-diene; GERMACRENE A

KEGG C16141; MetaCyc CPD-9006; ChEBI 41595

Formed in:
- Farnesyldiphosphate => PPi + (+)-Germacrene A (rxn07464, EC 4.2.3.23)
Consumed in:
- NADPH + O2 + H+ + (+)-Germacrene A => H2O + NADP + Germacra-1(10),4,11(13)-trien-12-ol (rxn16391, EC 1.14.13.123)
- (+)-Germacrene A <=> delta-Guaiene (rxn22224)
- 3 O2 + (+)-Germacrene A + 3 Reduced flavin <=> 4 H2O + 4 H+ + 3 Flavin + Germacrene A acid (rxn40539, EC 1.14.14.95)
- O2 + (+)-Germacrene A + Reduced flavin <=> H2O + H+ + Flavin + Germacra-1(10),4,11(13)-trien-12-ol (rxn41665)
- 3 O2 + (+)-Germacrene A + 3 reduced [NADPH--hemoprotein reductase] <=> 4 H2O + 4 H+ + Germacrene A acid + 3 oxidized [NADPH--hemoprotein reductase] (rxn49947)
- O2 + (+)-Germacrene A + reduced [NADPH--hemoprotein reductase] <=> H2O + H+ + Germacra-1(10),4,11(13)-trien-12-ol + oxidized [NADPH--hemoprotein reductase] (rxn55025)